Category: itam
Organism: Homo sapiens
Source: HPMR, functional category of intercellular communication
Parent category: receptor

Members (3):
ITGAD, ITGAM, ITGAX